Caption: Overexpression of TGF-β is associated with increased renal injury and extracellular matrix deposition that eventually lead to chronic kidney disease and renal failure. TGF-β also activates HO-1 expression and one or more products of the HO-1 reaction mitigate TGF-β mediated pathogenic and fibrogenic effects.
Paper: Heme Oxygenase-1 as a Target for TGF-β in Kidney Disease. Abolfazl Zarjou, et al. Semin Nephrol. ;32(3):277-286. PMC3407376, F2
Pathway figure: Heme Oxygenase-1 as a Target for TGFB in Kidney Disease
